neuropeptide S
KEGG ortholog K25691
Symbol: NPS

Pathways:
* Neuroactive ligand-receptor interaction (map04080)

Functional classification:
* KEGG Orthology (KO) > Brite Hierarchies > Protein families: signaling and cellular processes > Cytokines and neuropeptides
* Cytokines and neuropeptides > Neuropeptides > GPCR binding

Genes in model organisms:
* Homo sapiens (human): NPS
* Mus musculus (house mouse): Nps
* Rattus norvegicus (rat): Nps

References:
* Xu YL et al. Neuropeptide S: a neuropeptide promoting arousal and anxiolytic-like effects. Neuron 43:487-97 (2004) doi:10.1016/j.neuron.2004.08.005
* Reinscheid RK. Phylogenetic appearance of neuropeptide S precursor proteins in tetrapods. Peptides 28:830-7 (2007) doi:10.1016/j.peptides.2007.01.008
